MNXR165791: reaction in the MetaNetX namespace

Reaction: N(6)-succinyl-L-lysyl-[protein] (MNXM1090377) + CoA (MNXM727276) = L-lysyl-[protein] (MNXM1091310) + succinyl-CoA (MNXM1104774)
Not balanced or not checked.
Compounds:
- N(6)-succinyl-L-lysyl-[protein] (MNXM1090377; rheaG:11877)
- CoA (MNXM727276; chebi:57287), C21H32N7O16P3S, charge -4, SMILES CC(C)(COP(=O)([O-])OP(=O)([O-])OC[C@H]1O[C@@H](N2C=NC3=C2N=CN=C3N)[C@H](O)[C@@H]1OP(=O)([O-])[O-])[C@@H](O)C(=O)NCCC(=O)NCCS
- L-lysyl-[protein] (MNXM1091310; rheaG:9752)
- succinyl-CoA (MNXM1104774; chebi:57292), C25H35N7O19P3S, charge -5, SMILES CC(C)(COP(=O)([O-])OP(=O)([O-])OC[C@H]1O[C@@H](N2C=NC3=C2N=CN=C3N)[C@H](O)[C@@H]1OP(=O)([O-])[O-])[C@@H](O)C(=O)NCCC(=O)NCCSC(=O)CCC(=O)[O-]

The same reaction in each source database:
- Rhea 16261: succinyl-CoA + L-lysyl-[protein] = N(6)-succinyl-L-lysyl-[protein] + CoA + H(+)
